mipb (ZFIN:ZDB-GENE-050706-86)
GO-CAM causal activity model. Organism: Danio rerio.

Annotated activities:
- mipb acts causally upstream of or within lens fiber cell morphogenesis [genetic interaction: PMID 30025131]
- mipb acts causally upstream of or within lens development in camera-type eye [mutant phenotype: PMID 23800763]
- mipb has not water channel activity [direct assay: PMID 20671274]
- mipb has water transmembrane transporter activity [direct assay: PMID 20149227]